Proposed model of estrogen-induced ROS generation increase in thyrocyte
The Emerging Role of Estrogens in Thyroid Redox Homeostasis and Carcinogenesis. Caroline C. Faria, et al. Oxid Med Cell Longev. 2019;2019:2514312. PMC6343143, F2

Proposed model of estrogen-induced ROS generation increase in thyrocyte. Estradiol stimulates ROS production by NOX4 that is possibly located in the plasma membrane, endoplasmic reticulum, nuclear membrane, and mitochondria, as well as generates ROS through its own metabolization. ROS can reach the nucleus and promote several alterations that might contribute to thyroid carcinogenesis. Estrogen metabolization pathway also gives rise to the mutagenic DNA depurinating adducts. It is important to point out that the intracellular increase of ROS in response to estrogen can also positively modulate important carcinogenesis-related signaling pathways, such as ERK1/2 and PI3K/Akt. DSB: double-strand break; DUOX: dual oxidase; E2: estrogen; NOX4: NAPDH oxidase 4; ROS: reactive oxygen species; SSB: single-strand break; TPO: thyroperoxidase.

Possible Homo sapiens genes, matched automatically to the figure's text: TPO, NOX4, SSB
Possible Mus musculus genes, matched automatically to the figure's text: H20, Tpo, Nox4, Ssb
